Text mining of the figure suggests these Homo sapiens genes: TFEB, LAMP2, POLE

Caption: Graphical abstract. A detrimental role of Serpina3n in Mn-induced Parkinsonism-like symptoms. Serpina3n deletion attenuated Mn-induced neurotoxicity and alleviated Parkinsonism-like symptoms by protecting the astrocytic capacity of α-Syn clearance and preserving lysosomal function mediated by TFEB-v/p-ATPases signaling pathway
Paper: Manganese exposure induces parkinsonism-like symptoms by Serpina3n-TFEB-v/p-ATPase signaling mediated lysosomal dysfunction. Huihui Hong, et al. Cell Biol Toxicol. 2025 Jan 23;41(1). PMC11759460, F7
Pathway figure: Graphical abstract
